Relations of Homo sapiens SLC7A1 in Comparative Toxicogenomics Database, through Pathway Commons
Pathway Commons computed the links between genes from records about chemicals. Many just mean that two genes share a chemical or a treatment in the cited papers.

SLC7A1 has its expression controlled by NOG [PMID 27188386]; PIK3CA [PMID 20453058]; TP53 [PMID 19946333].
SLC7A1 has its state changed by AQP7 [PMID 11972053, 32406909]; AQP9 [PMID 11972053, 19341753, 32406909]; AS3MT [PMID 28537708, 32406909]; CTSL [PMID 23968587, 32406909]; GSTO1 [PMID 16930657, 32406909]; PNP [PMID 12928150, 19248796, 32406909]; SLCO1B1 [PMID 16479312, 32406909].
SLC7A1 is affected by 17beta-estradiol [PMID 31614463, 32145629]; 2,3,7,8-tetrachlorodibenzodioxine [PMID 21570461, 21632981, 22298810, 22574217, 32109520, 34747641]; 2-methylcholine [PMID 21179406]; 8-Br-cAMP [PMID 22079614]; Arsenic Trioxide [PMID 20458559]; CGP 52608 [PMID 28238834]; Copper [PMID 24690739]; Enterolactone [PMID 19167446]; N,N,N',N'-tetrakis(2-pyridylmethyl)ethylenediamine [PMID 12756304]; N-methyl-4-phenylpyridinium [PMID 24810058, 28801915]; acrylamide [PMID 28959563, 32763439]; aflatoxin B1 [PMID 22100608, 25378103, 30157460]; all-trans-retinoic acid [PMID 16054129, 33167477]; alpha phellandrene [PMID 25075043]; androgen [PMID 11401523]; aristolochic acid A [PMID 33212167]; arsenite(3-) [PMID 32406909]; benzo[a]pyrene [PMID 19770486, 20064835, 21569818, 27901495, 32234424, 32417428 and 1 more]; benzo[a]pyrene diol epoxide I [PMID 19150397]; benzo[e]pyrene [PMID 30157460]; bexarotene [PMID 17178900]; bisphenol A [PMID 20678512, 25181051, 26063408, 29635046, 30903817, 31601247 and 4 more]; calcitriol [PMID 16002434]; carbamazepine [PMID 25979313]; chloroacetaldehyde [PMID 25596134].
SLC7A1 is affected by cidofovir anhydrous [PMID 25596134]; cisplatin [PMID 22023808, 25596134, 27594783]; cobalt dichloride [PMID 19320972, 19376846]; coumestrol [PMID 19167446]; crocidolite asbestos [PMID 25757056]; cyclosporin A [PMID 19770486, 20106945, 21632981, 25562108, 27989131]; dicrotophos [PMID 28302478]; dioxygen [PMID 24205000, 25596134]; disulfiram [PMID 24690739]; dorsomorphin [PMID 27188386]; doxorubicin [PMID 29803840]; fenofibrate [PMID 25596134]; ibuprofen [PMID 25596134]; ivermectin [PMID 32959892]; leflunomide [PMID 28988120]; methapyrilene [PMID 30157460]; methylmercury chloride [PMID 23179753, 26272509, 27188386, 28001369]; motexafin gadolinium [PMID 16357179]; paraquat [PMID 32680482, 34097952]; perfluorononanoic acid [PMID 32588087]; perfluorooctane-1-sulfonic acid [PMID 32588087, 36864359]; silicon dioxide [PMID 25351596]; sodium arsenite [PMID 29301061]; sulindac [PMID 11906190]; sunitinib [PMID 31533062].
SLC7A1 is affected by thapsigargin [PMID 22378314, 29453283]; thimerosal [PMID 27188386]; trichostatin A [PMID 28542535]; triclosan [PMID 30510588]; tunicamycin [PMID 22378314, 29453283]; urethane [PMID 28818685]; valproic acid [PMID 23179753, 24383497, 25979313, 26272509, 27188386, 29154799]; zinc acetate [PMID 16357179].
SLC7A1 is in a complex with G3BP1; RORA.